ADP-ribose
KEGG compound C00301
Also called: ADP-D-ribose; Adenosine diphosphate ribose

[Properties]
Formula: C15H23N5O14P2
Exact mass: 559.0717
Mol weight: 559.32

[Reactions]
NAD+ + H2O <=> Nicotinamide + ADP-ribose (R00102, EC 3.2.2.5, 3.2.2.6)
ADP + D-Ribose 5-phosphate <=> Orthophosphate + ADP-ribose (R01052, EC 2.7.7.35)
ADP-ribose + H2O <=> AMP + D-Ribose 5-phosphate (R01054, EC 3.6.1.13, 3.6.1.21)
ADP-ribose + H2O <=> alpha-D-Ribose 1-phosphate + AMP (R01885, EC 3.6.1.21)
N(omega)-(ADP-D-ribosyl)-L-arginine + H2O <=> L-Arginine + ADP-ribose (R01886, EC 3.2.2.19)
ADP-D-ribosyl-[dinitrogen reductase] + H2O <=> [Dinitrogen reductase] + ADP-ribose (R03446, EC 3.2.2.24)
Protein-omega-N-(ADP-D-ribosyl)-L-arginine + H2O <=> ADP-ribose + Protein-L-arginine (R07626, EC 3.2.2.19)
Cyclic ADP-ribose + H2O <=> ADP-ribose (R10630, EC 3.2.2.6)
ATP + D-Ribose 5-phosphate <=> Diphosphate + ADP-ribose (R11553, EC 2.7.7.96)
3''-O-Acetyl-ADP-D-ribose + H2O <=> ADP-ribose + Acetate (R12390, EC 3.1.1.106)
O-Acetyl-ADP-ribose + H2O <=> ADP-ribose + Acetate (R12391, EC 3.1.1.106)

[Pathways]
Purine metabolism (map00230)
Nicotinate and nicotinamide metabolism (map00760)
Metabolic pathways (map01100)

[Cross-references]
PubChem: 3595
ChEBI: 16960
PDB-CCD: APR[PDBj]
J-GLOBAL: J17.074G
